Pathway figure: Identification and Characterization of miRNAs in Chondrus crispus by High-Throughput Sequencing and Bioinformatics Analysis
Paper: Identification and Characterization of miRNAs in Chondrus crispus by High-Throughput Sequencing and Bioinformatics Analysis. Fan Gao, et al. Sci Rep. 2016;6:26397. PMC4872230, Figure 5
Text mining of the figure suggests these Homo sapiens genes: LPL, MMP1, UCP1, ILK, UBC

Caption: The PPAR signaling pathway enriched in miRNA target genes according to the KEGG analysis. Small boxes represent proteins or enzymes and red ones indicate the candidate target genes encoding them. The small circles represent metabolites. The arrows represent different metabolic pathways. The detailed introduction about this pathway can be seen online. The website of it is: http://www.kegg.jp/entry/rno03320.
